Daunorubicin <=> (13S)-13-Dihydrodaunorubicin
KEGG reaction R06694

## Equation
Daunorubicin <=> (13S)-13-Dihydrodaunorubicin

## Compounds
- Daunorubicin (C01907, C27H29NO10)
- (13S)-13-Dihydrodaunorubicin (C12433, C27H31NO10)

## Substrate-product pairs
- Daunorubicin / (13S)-13-Dihydrodaunorubicin (RC00228)

## Pathways
- Biosynthesis of type II polyketide products (map01057)
- Biosynthesis of secondary metabolites (map01110)

## Orthologs
- daunorubicin C-13 ketoreductase (dnrU, K15956)

## Comment
- Daunorubicin C-13 ketoreductase, dnrU
